One subsystem of Published model iRS1597, a genome-scale metabolic model of Arabidopsis thaliana: 21 reactions and 18 genes.
The model file names no subsystems; reactions are grouped by the subsystem or pathway that their identifiers have in BiGG, VMH, KEGG or MetaCyc, so a group may be only a fragment of its pathway.

reaction | equation | compartment | EC | gene rule | PMID
ATP:choline phosphotransferase | ADP + 2 H+ + Choline phosphate ⇌ ATP + Choline | cytoplasm | - | - | -
sn-Glycero-3-phosphocholine glycerophosphohydrolase | H2O + sn-glycero-3-Phosphocholine → H+ + sn-Glycerol 3-phosphate + Choline | cytoplasm | - | - | -
sn-Glycerol-3-phosphate:NAD+ 2-oxidoreductase | NAD+ + sn-Glycerol 3-phosphate ⇌ NADH + H+ + Glycerone phosphate | cytoplasm | - | - | -
CDP-diacylglycerol:sn-glycerol-3-phosphate 3-phosphatidyltransferase | sn-Glycerol 3-phosphate + CDP-diacylglycerol → CMP + Phosphatidylglycerophosphate | cytoplasm | - | PGP1 and PGPS2 | -
Phosphatidylglycerophosphate phosphohydrolase | Orthophosphate + Phosphatidylglycerol ⇌ H2O + Phosphatidylglycerophosphate | cytoplasm | - | - | -
Phosphatidylglycerol cholinephosphohydrolase | H2O + Phosphatidylglycerol ⇌ sn-Glycerol 3-phosphate + 1,2-Diacyl-sn-glycerol | cytoplasm | - | NPC1 | -
Acyl-CoA:sn-glycerol-3-phosphate 2-O-acyltransferase | Acyl-CoA + sn-Glycerol 3-phosphate → CoA + 2-Acyl-sn-glycerol 3-phosphate | cytoplasm | - | CTF7 | -
Acyl-CoA:1-acyl-sn-glycero-3-phosphocholine O-acyltransferase | Acyl-CoA + 1-Acyl-sn-glycero-3-phosphocholine ⇌ CoA + Phosphatidylcholine | cytoplasm | - | AT1G80950 | -
R07377_c | L-Serine + Phosphatidylcholine → H+ + Choline + Phosphatidylserine | cytoplasm | - | - | -
R07376_c | H+ + Ethanolamine + Phosphatidylserine → L-Serine + Phosphatidylethanolamine | cytoplasm | - | - | -
Phsophatidyl-L-serine carboxy-lyase | CO2 + Phosphatidylethanolamine → 2 H+ + Phosphatidylserine | cytoplasm | - | PSD1 | -
CDPethanolamine:1,2-diacylglycerol ethanolaminephosphotransferase | CMP + H+ + Phosphatidylethanolamine → CDP-ethanolamine + 1,2-Diacyl-sn-glycerol | cytoplasm | - | AAPT1 | -
sn-Glycero-3-phosphoethanolamine glycerophosphohydrolase | H2O + sn-glycero-3-Phosphoethanolamine → H+ + sn-Glycerol 3-phosphate + Ethanolamine | cytoplasm | - | - | -
Phosphatidylethanolamine phosphatidohydrolase | H+ + Ethanolamine + Phosphatidate → H2O + Phosphatidylethanolamine | cytoplasm | - | PLDEPSILON and PLDBETA1 and PLDP2 and PLDALPHA1 and PLDGAMMA3 and PLDGAMMA1 and PLDALPHA3 | -
CTP:phosphatidate cytidyltransferase | CTP + H+ + Phosphatidate → Diphosphate + CDP-diacylglycerol | cytoplasm | - | CDS1 and AT4G26770 | -
R02756_c | NADPH + H+ + Acylglycerone phosphate → NADP+ + 1-Acyl-sn-glycerol 3-phosphate | cytoplasm | - | AT5G10050 | -
S-Adenosyl-L-methionine:phosphodimethylethanolamine | S-Adenosyl-L-homocysteine + Choline phosphate → S-Adenosyl-L-methionine + Phosphodimethylethanolamine | cytoplasm | - | - | -
S-Adenosyl-L-methionine:methylethanolamine phosphate | S-Adenosyl-L-homocysteine + 2 H+ + Phosphodimethylethanolamine → S-Adenosyl-L-methionine + N-Methylethanolamine phosphate | cytoplasm | - | - | -
S-Adenosyl-L-methionine:ethanolamine-phosphate N-methyltransferase | S-Adenosyl-L-homocysteine + H+ + N-Methylethanolamine phosphate → S-Adenosyl-L-methionine + Ethanolamine phosphate | cytoplasm | - | - | -
ATP:ethanolamine O-phosphotransferase | ADP + 2 H+ + Ethanolamine phosphate → ATP + Ethanolamine | cytoplasm | - | - | -
CTP:ethanolamine-phosphate cytidylyltransferase | CTP + H+ + Ethanolamine phosphate → Diphosphate + CDP-ethanolamine | cytoplasm | - | PECT1 | -

Subsystem: Glycerophospholipid metabolism